Lithocholic Acid
organism not stated, Comparative Toxicogenomics Database, MeSH D008095

Lithocholic Acid results in decreased activity of protein:
- POLB (PMID 20028873)
- PTPN1 (PMID 23067554)

Lithocholic Acid analog results in decreased activity of protein:
- PTPN1 (PMID 23067554)

Lithocholic Acid binds to protein:
- VDR (PMID 16484501)

Lithocholic Acid results in increased expression of mRNA:
- VDR (PMID 30419252)

Interactions in context:
- ABCC3 protein affects the export of Lithocholic Acid (PMID 15824121)
- Lithocholic Acid promotes the reaction [[VDR protein binds to RXRA protein] which results in increased expression of ABCC3] (PMID 15824121)
- Lithocholic Acid promotes the reaction [[VDR protein binds to RXRA protein] which binds to CYP24A1 promoter] (PMID 15992766)
- CYP3A11 protein results in increased hydroxylation of and results in decreased activity of Lithocholic Acid (PMID 15824121)
- Lithocholic Acid promotes the reaction [[VDR protein binds to RXRA protein] which results in increased expression of CYP3A11] (PMID 15824121)
- Lithocholic Acid promotes the reaction [[VDR protein binds to RXRA protein] which binds to CYP3A4 promoter] (PMID 15992766)
- Lithocholic Acid promotes the reaction [[VDR protein binds to RXRA protein] which results in increased expression of SULT2A2] (PMID 15824121)
- Lithocholic Acid inhibits the reaction [Alitretinoin binds to RXRB protein] (PMID 16258897)
- SULT2A2 protein results in increased sulfation of and results in decreased activity of Lithocholic Acid (PMID 15824121)
